TCEB1: innate immunity interactions
Curated in InnateDB. Organism: Homo sapiens.

- CUL2 physically associates with TCEB1 (physical association). anti tag coimmunoprecipitation, epithelial cell, embryonic kidney cell line, PMID 21145461
- NEDD8 physically associates with TCEB1 (physical association). anti tag coimmunoprecipitation, epithelial cell, embryonic kidney cell line, PMID 21145461